IL17C: pathway-derived functional interactions
Reactome functional interaction network. Organism: Homo sapiens.

IL17C is functionally linked, without direction, to [same complex, shared input] IL17RA, IL17RE.